7,8-dihydroneopterin triphosphate biosynthesis in Shigella dysenteriae serotype 1 (strain Sd197)

Class: Cofactor biosynthesis

Sub-pathway: 7,8-dihydroneopterin triphosphate from GTP
Step 1 of 1: GTP cyclohydrolase 1, gene folE (SDY_2127), UniProt Q32EN8, EC 3.5.4.16
  GTP + H2O = 7,8-dihydroneopterin 3'-triphosphate + formate + H(+) [RHEA:17473]
  Evidence for the pathway: by sequence model
